LPS lipid A biosynthesis in Streptococcus pneumoniae (strain JJA)

Class: Bacterial outer membrane biogenesis

Member: Bifunctional protein GlmU, gene glmU (SPJ_0929), UniProt C1CDY3, EC 2.7.7.23, 2.3.1.157
  alpha-D-glucosamine 1-phosphate + acetyl-CoA = N-acetyl-alpha-D-glucosamine 1-phosphate + CoA + H(+) [RHEA:13725]
  N-acetyl-alpha-D-glucosamine 1-phosphate + UTP + H(+) = UDP-N-acetyl-alpha-D-glucosamine + diphosphate [RHEA:13509]
  Cofactors: Mg(2+)
  Location: Cytoplasm
  Function: Catalyzes the last two sequential reactions in the de novo biosynthetic pathway for UDP-N-acetylglucosamine (UDP-GlcNAc). The C-terminal domain catalyzes the transfer of acetyl group from acetyl coenzyme A to glucosamine-1-phosphate (GlcN-1-P) to produce N-acetylglucosamine-1-phosphate (GlcNAc-1-P), which is converted into UDP-GlcNAc by the transfer of uridine 5-monophosphate (from uridine 5-triphosphate), a reaction catalyzed by the N-terminal domain.
  Evidence for the pathway: by sequence model
